Deamino Arginine Vasopressin
Rattus norvegicus, Comparative Toxicogenomics Database, MeSH D003894

Deamino Arginine Vasopressin results in increased expression of protein:
- Cul5, Nedd4 (PMID 21734099)
- Aqp2 (PMID 16675087)

Deamino Arginine Vasopressin results in increased expression of mRNA:
- Scnn1b, Scnn1g (PMID 11711512)

Deamino Arginine Vasopressin results in increased phosphorylation of protein:
- Myl9 (PMID 15347643)

Interactions in context:
- Deamino Arginine Vasopressin inhibits the reaction [aluminum lactate results in decreased expression of AQP2 protein] (PMID 16675087)
- Deamino Arginine Vasopressin results in increased expression of and results in increased uptake of and results in increased ubiquitination of AQP2 protein (PMID 21734099)
- [Deamino Arginine Vasopressin binds to and results in increased activity of AVPR2 protein] which results in decreased activity of 15-Hydroxy-11 alpha,9 alpha-(epoxymethano)prosta-5,13-dienoic Acid (PMID 1399968)
- ML 7 inhibits the reaction [Deamino Arginine Vasopressin results in increased phosphorylation of MYL9 protein] (PMID 15347643)

Effects on cell and tissue processes:
- Deamino Arginine Vasopressin affects regulation of renal water transport, in Kidney Tubules, Collecting (PMID 15462210)
- Mercuric Chloride inhibits the reaction [Deamino Arginine Vasopressin affects regulation of renal water transport], in Kidney Tubules, Collecting (PMID 15462210)
- [Deamino Arginine Vasopressin binds to and results in increased activity of AVPR2 protein] inhibits the reaction [15-Hydroxy-11 alpha,9 alpha-(epoxymethano)prosta-5,13-dienoic Acid results in increased vasoconstriction], in Lung, Blood Vessels (PMID 1399968)
- [Deamino Arginine Vasopressin binds to and results in increased activity of AVPR2 protein] which results in increased vasodilation, in Lung, Blood Vessels (PMID 1399968)
